Pathway figure: A Model for GCC Box–Mediated Stress Signal—Dependent Transcription by ERF Proteins in Arabidopsis.After reception of a stress signal by plants, ERF genes may be upregulated via an ethylene-dependent pathway or an ethylene-independent pathway
Paper: Arabidopsis Ethylene-Responsive Element Binding Factors Act as Transcriptional Activators or Repressors of GCC Box–Mediated Gene Expression. Susan Y. Fujimoto, et al. Plant Cell. 2000 Mar;12(3):393-405. PMC139839, F8

Caption: A Model for GCC Box–Mediated Stress Signal—Dependent Transcription by ERF Proteins in Arabidopsis.After reception of a stress signal by plants, ERF genes may be upregulated via an ethylene-dependent pathway or an ethylene-independent pathway. ERF genes such as ERF1 () are induced by ethylene and can interact with GCC box–containing stress response genes. The AtERFs are able to interact with the GCC box sequence in an ethylene-independent manner. AtERF1, AtERF2, or AtERF5 may activate a specific subset of GCC box–containing genes, whereas AtERF3 and AtERF4 may repress the expression of these genes. These data suggest that the ERF proteins may act as factors responsive to extracellular signals and that they are involved in regulating a subset of GCC box–containing stress response genes.
